Reaction: H2O + Benzyloxycarbonyl-phenylalanine-arginine 4-methylcoumarin-7-ylamide <-> Benzyloxycarbonyl-Phe-Arg + 7-Amino-4-methylcoumarin (SABIO-RK)

Arabidopsis thaliana: Cysteine endopeptidases (EC 3.4.22), CEP1 (Q9FGR9). Source: The cysteine protease CEP1, a key executor involved in tapetal programmed cell death, regulates pollen development in Arabidopsis (PMID 25035401).
  - H2O + Benzyloxycarbonyl-phenylalanine-arginine 4-methylcoumarin-7-ylamide => 7-Amino-4-methylcoumarin + Benzyloxycarbonyl-Phe-Arg; recombinant; 25 °C; kcat/Km(Benzyloxycarbonyl-phenylalanine-arginine 4-methylcoumarin-7-ylamide) 439.1 M^-1 s^-1, Km(Benzyloxycarbonyl-phenylalanine-arginine 4-methylcoumarin-7-ylamide) 1.392e-05 ± 1.8e-07 M, kcat 0.00611 s^-1, Vmax 2.351e-07 ± 2.19e-09 mol s^-1 g^-1
Bos taurus: Serine endopeptidases (EC 3.4.21), LTF (P24627). Source: Proteolytic activity of bovine lactoferrin (PMID 15222473).
  - Benzyloxycarbonyl-phenylalanine-arginine 4-methylcoumarin-7-ylamide + H2O => 7-Amino-4-methylcoumarin + Benzyloxycarbonyl-Phe-Arg; rate law Michaelis-Menten; pH 7, 20 °C; concentration(unknown compound) 1e-07 M, kcat 0.03 s^-1, concentration(Benzyloxycarbonyl-phenylalanine-arginine 4-methylcoumarin-7-ylamide) 0 to 0.0003 M, Km(Benzyloxycarbonyl-phenylalanine-arginine 4-methylcoumarin-7-ylamide) 5e-05 M
Carica papaya: papain (EC 3.4.22.2).
  - Benzyloxycarbonyl-phenylalanine-arginine 4-methylcoumarin-7-ylamide + H2O => 7-Amino-4-methylcoumarin + Benzyloxycarbonyl-Phe-Arg; rate law Michaelis-Menten; pH 6.5, 25 °C; Km(Benzyloxycarbonyl-phenylalanine-arginine 4-methylcoumarin-7-ylamide) 7.9e-05 ± 1.1e-05 M, concentration(Benzyloxycarbonyl-phenylalanine-arginine 4-methylcoumarin-7-ylamide) 2e-07 M, kcat/Km(Benzyloxycarbonyl-phenylalanine-arginine 4-methylcoumarin-7-ylamide) 5.77e+05 ± 9000 M^-1 s^-1, kcat 45 ± 2.6 s^-1
  - H2O + Benzyloxycarbonyl-phenylalanine-arginine 4-methylcoumarin-7-ylamide => 7-Amino-4-methylcoumarin + Benzyloxycarbonyl-Phe-Arg; rate law Inhibition; pH 6, 40 °C; concentration(Benzyloxycarbonyl-phenylalanine-arginine 4-methylcoumarin-7-ylamide) 0.0002 M, concentration(unknown compound) 5e-11 M, Ki(Cystatin C) 2.2e-10 M, concentration(Cystatin C) 0 to 4e-10 M, Ki(Cystatin C) 1.2e-15 M
Homo sapiens: plasma kallikrein (EC 3.4.21.34), SERPINA5 (Q9N2I2), KLKB1 (P03952). Source: Bovine plasma protein C inhibitor with structural and functional homologous properties to human plasma protein C inhibitor (PMID 2160449).
  - H2O + Benzyloxycarbonyl-phenylalanine-arginine 4-methylcoumarin-7-ylamide => 7-Amino-4-methylcoumarin + Benzyloxycarbonyl-Phe-Arg; tissue plasma; inhibited by Protein C inhibitor; rate law Inhibition; pH 8, 37 °C; concentration(Benzyloxycarbonyl-phenylalanine-arginine 4-methylcoumarin-7-ylamide) 0.0001 M, concentration(unknown compound) 1e-08 M, Ki(Protein C inhibitor) 4.5e-09 M, concentration(Protein C inhibitor) 1e-08 to 5e-07 M
Homo sapiens: cathepsin H (EC 3.4.22.16), CTSH (P09668). Source: Recombinant human cathepsin H lacking the mini chain is an endopeptidase (PMID 14621998).
  - Benzyloxycarbonyl-phenylalanine-arginine 4-methylcoumarin-7-ylamide + H2O => Benzyloxycarbonyl-Phe-Arg + 7-Amino-4-methylcoumarin; tissue endometrium; rate law Substrate inhibition; recombinant; pH 6.5, 25 °C; kcat 4.3 ± 1 s^-1, kcat/Km(Benzyloxycarbonyl-phenylalanine-arginine 4-methylcoumarin-7-ylamide) 5.25e+04 ± 2.88e+04 M^-1 s^-1, Km(Benzyloxycarbonyl-phenylalanine-arginine 4-methylcoumarin-7-ylamide) 8.2e-05 ± 2.6e-05 M, kcat/Km(Benzyloxycarbonyl-phenylalanine-arginine 4-methylcoumarin-7-ylamide) 3.75e+04 ± 1300 M^-1 s^-1
Homo sapiens: cathepsin V (EC 3.4.22.43), CTSV (O60911). Source: Cathepsin V, a novel and potent elastolytic activity expressed in activated macrophages (PMID 15192101).
  - Benzyloxycarbonyl-phenylalanine-arginine 4-methylcoumarin-7-ylamide + H2O => Benzyloxycarbonyl-Phe-Arg + 7-Amino-4-methylcoumarin; tissue macrophage; recombinant; pH 5.5, 25 °C; Km(Benzyloxycarbonyl-phenylalanine-arginine 4-methylcoumarin-7-ylamide) 4.8e-06 ± 8e-07 M, concentration(unknown compound) 5e-10 M, kcat/Km(Benzyloxycarbonyl-phenylalanine-arginine 4-methylcoumarin-7-ylamide) 7.08e+05 M^-1 s^-1, kcat 3.4 ± 0.2 s^-1, concentration(Benzyloxycarbonyl-phenylalanine-arginine 4-methylcoumarin-7-ylamide) 1e-06 to 0.0001 M
  - H2O + Benzyloxycarbonyl-phenylalanine-arginine 4-methylcoumarin-7-ylamide => Benzyloxycarbonyl-Phe-Arg + 7-Amino-4-methylcoumarin; tissue macrophage; inhibited by Chondroitin 4-sulfate; recombinant; pH 5.5, 25 °C; concentration(unknown compound) 5e-10 M, kcat/Km(Benzyloxycarbonyl-phenylalanine-arginine 4-methylcoumarin-7-ylamide) 7.14e+05 M^-1 s^-1, concentration(Chondroitin 4-sulfate) 0.0015, Km(Benzyloxycarbonyl-phenylalanine-arginine 4-methylcoumarin-7-ylamide) 4.9e-06 ± 8e-07 M, concentration(Benzyloxycarbonyl-phenylalanine-arginine 4-methylcoumarin-7-ylamide) 1e-06 to 0.0001 M, kcat 3.5 ± 0.2 s^-1
  - H2O + Benzyloxycarbonyl-phenylalanine-arginine 4-methylcoumarin-7-ylamide => Benzyloxycarbonyl-Phe-Arg + 7-Amino-4-methylcoumarin; tissue macrophage; inhibited by NaCl, Chondroitin 4-sulfate; recombinant; pH 5.5, 25 °C; concentration(Chondroitin 4-sulfate) 0.0015, kcat/Km(Benzyloxycarbonyl-phenylalanine-arginine 4-methylcoumarin-7-ylamide) 7.08e+05 M^-1 s^-1, concentration(unknown compound) 5e-10 M, Km(Benzyloxycarbonyl-phenylalanine-arginine 4-methylcoumarin-7-ylamide) 4.8e-06 ± 6e-07 M, kcat 3.4 ± 0.2 s^-1, concentration(Benzyloxycarbonyl-phenylalanine-arginine 4-methylcoumarin-7-ylamide) 1e-06 to 0.0001 M, concentration(NaCl) 0.3 M
  - H2O + Benzyloxycarbonyl-phenylalanine-arginine 4-methylcoumarin-7-ylamide => Benzyloxycarbonyl-Phe-Arg + 7-Amino-4-methylcoumarin; tissue macrophage; inhibited by NaCl; recombinant; pH 5.5, 25 °C; kcat/Km(Benzyloxycarbonyl-phenylalanine-arginine 4-methylcoumarin-7-ylamide) 9.02e+05 M^-1 s^-1, kcat 3.7 ± 0.3 s^-1, concentration(NaCl) 0.3 M, concentration(Benzyloxycarbonyl-phenylalanine-arginine 4-methylcoumarin-7-ylamide) 1e-06 to 0.0001 M, Km(Benzyloxycarbonyl-phenylalanine-arginine 4-methylcoumarin-7-ylamide) 4.1e-06 ± 7e-07 M, concentration(unknown compound) 2e-09 M
Hordeum vulgare: Cysteine endopeptidases (EC 3.4.22).
  - H2O + Benzyloxycarbonyl-phenylalanine-arginine 4-methylcoumarin-7-ylamide => Benzyloxycarbonyl-Phe-Arg + 7-Amino-4-methylcoumarin; rate law Michaelis-Menten; pH 4.5, 25 °C; Km(Benzyloxycarbonyl-phenylalanine-arginine 4-methylcoumarin-7-ylamide) 1e-06 ± 1.3e-07 M, concentration(Benzyloxycarbonyl-phenylalanine-arginine 4-methylcoumarin-7-ylamide) 5e-05 to 0.0002 M, kcat/Km(Benzyloxycarbonyl-phenylalanine-arginine 4-methylcoumarin-7-ylamide) 2.75e+06 ± 8.3e+04 M^-1 s^-1, kcat 4.1 ± 0.2 s^-1
Hordeum vulgare: Cysteine endopeptidases (EC 3.4.22). Source: Substrate specificity of barley cysteine endoproteases EP-A and EP-B (PMID 9576795).
  - Benzyloxycarbonyl-phenylalanine-arginine 4-methylcoumarin-7-ylamide + H2O => 7-Amino-4-methylcoumarin + Benzyloxycarbonyl-Phe-Arg; rate law Michaelis-Menten; pH 4.5, 25 °C; kcat 24.4 ± 1.6 s^-1, concentration(Benzyloxycarbonyl-phenylalanine-arginine 4-methylcoumarin-7-ylamide) 5e-05 to 0.0002 M, Km(Benzyloxycarbonyl-phenylalanine-arginine 4-methylcoumarin-7-ylamide) 3.6e-06 ± 2.3e-07 M, kcat/Km(Benzyloxycarbonyl-phenylalanine-arginine 4-methylcoumarin-7-ylamide) 6.78e+06 ± 2.33e+05 M^-1 s^-1
Leishmania infantum: Acting on peptide bonds (peptide hydrolases) (EC 3.4). Source: Inactivation of parasite cysteine proteinases by the NO-donor 4-(phenylsulfonyl)-3-((2-(dimethylamino)ethyl)thio)-furoxan oxalate (PMID 15588704).
  - Benzyloxycarbonyl-phenylalanine-arginine 4-methylcoumarin-7-ylamide + H2O => 7-Amino-4-methylcoumarin + Benzyloxycarbonyl-Phe-Arg; tissue promastigote; inhibited by 4-(Phenylsulfonyl)-3-((2-(dimethylamino)ethyl)thio)-furoxan oxalate
  - H2O + Benzyloxycarbonyl-phenylalanine-arginine 4-methylcoumarin-7-ylamide => Benzyloxycarbonyl-Phe-Arg + 7-Amino-4-methylcoumarin; tissue promastigote; inhibited by 4-(Phenylsulfonyl)-3-((2-(dimethylamino)ethyl)thio)-furoxan oxalate
  - Benzyloxycarbonyl-phenylalanine-arginine 4-methylcoumarin-7-ylamide + H2O => Benzyloxycarbonyl-Phe-Arg + 7-Amino-4-methylcoumarin; tissue promastigote; inhibited by 4-(Phenylsulfonyl)-3-((2-(dimethylamino)ethyl)thio)-furoxan oxalate
Plasmodium falciparum: Acting on peptide bonds (peptide hydrolases) (EC 3.4). Source: Inactivation of parasite cysteine proteinases by the NO-donor 4-(phenylsulfonyl)-3-((2-(dimethylamino)ethyl)thio)-furoxan oxalate (PMID 15588704).
  - H2O + Benzyloxycarbonyl-phenylalanine-arginine 4-methylcoumarin-7-ylamide => Benzyloxycarbonyl-Phe-Arg + 7-Amino-4-methylcoumarin; tissue trophozoite; inhibited by 4-(Phenylsulfonyl)-3-((2-(dimethylamino)ethyl)thio)-furoxan oxalate
Plasmodium falciparum: Cysteine endopeptidases (EC 3.4.22). Source: Exploring the role of putative active site amino acids and pro-region motif of recombinant falcipain-2: a principal hemoglobinase of Plasmodium falciparum (PMID 15047145).
  - Benzyloxycarbonyl-phenylalanine-arginine 4-methylcoumarin-7-ylamide + H2O => Benzyloxycarbonyl-Phe-Arg + 7-Amino-4-methylcoumarin; recombinant; 22 °C; concentration(Benzyloxycarbonyl-phenylalanine-arginine 4-methylcoumarin-7-ylamide) 5e-05 M, Km(Benzyloxycarbonyl-phenylalanine-arginine 4-methylcoumarin-7-ylamide) 1.89e-05 M, kcat 0.25 s^-1, concentration(unknown compound) 2e-07 M, kcat/Km(Benzyloxycarbonyl-phenylalanine-arginine 4-methylcoumarin-7-ylamide) 1.32e+04 M^-1 s^-1
  - H2O + Benzyloxycarbonyl-phenylalanine-arginine 4-methylcoumarin-7-ylamide => Benzyloxycarbonyl-Phe-Arg + 7-Amino-4-methylcoumarin
Plasmodium falciparum: Cysteine endopeptidases (EC 3.4.22), Q9N6S8. Source: Characterization of native and recombinant falcipain-2, a principal trophozoite cysteine protease and essential hemoglobinase of Plasmodium falciparum (PMID 10887194).
  - H2O + Benzyloxycarbonyl-phenylalanine-arginine 4-methylcoumarin-7-ylamide => 7-Amino-4-methylcoumarin + Benzyloxycarbonyl-Phe-Arg; tissue trophozoite; pH 5.5, 37 °C; Km(Benzyloxycarbonyl-phenylalanine-arginine 4-methylcoumarin-7-ylamide) 1.73e-05 M, kcat/Km(Benzyloxycarbonyl-phenylalanine-arginine 4-methylcoumarin-7-ylamide) 4.06e+04 M^-1 s^-1, kcat 0.704 s^-1, concentration(unknown compound) 6e-10 to 7e-10 M
  - H2O + Benzyloxycarbonyl-phenylalanine-arginine 4-methylcoumarin-7-ylamide => 7-Amino-4-methylcoumarin + Benzyloxycarbonyl-Phe-Arg; tissue trophozoite; recombinant; pH 5.5, 37 °C; kcat/Km(Benzyloxycarbonyl-phenylalanine-arginine 4-methylcoumarin-7-ylamide) 4.51e+04 M^-1 s^-1, concentration(unknown compound) 1.4e-09 M, kcat 0.412 s^-1, Km(Benzyloxycarbonyl-phenylalanine-arginine 4-methylcoumarin-7-ylamide) 9.13e-06 M
Plasmodium vinckei: Cysteine endopeptidases (EC 3.4.22), Q8WQM3. Source: Critical role of amino acid 23 in mediating activity and specificity of vinckepain-2, a papain-family cysteine protease of rodent malaria parasites (PMID 12169096).
  - H2O + Benzyloxycarbonyl-phenylalanine-arginine 4-methylcoumarin-7-ylamide => 7-Amino-4-methylcoumarin + Benzyloxycarbonyl-Phe-Arg
Rattus norvegicus: cathepsin B (EC 3.4.22.1), Ctsb (P00787). Source: Characterization of recombinant rat Cathepsin B and nonglycosylated mutants expressed in yeast (PMID 1537854).
  - Benzyloxycarbonyl-phenylalanine-arginine 4-methylcoumarin-7-ylamide + H2O => Benzyloxycarbonyl-Phe-Arg + 7-Amino-4-methylcoumarin; tissue liver; rate law Michaelis-Menten; recombinant; pH 6, 24 °C; kcat 1.38 ± 0.09 s^-1, Km(Benzyloxycarbonyl-phenylalanine-arginine 4-methylcoumarin-7-ylamide) 0.00072 ± 0.0001 M, kcat/Km(Benzyloxycarbonyl-phenylalanine-arginine 4-methylcoumarin-7-ylamide) 1860 ± 110 M^-1 s^-1
  - H2O + Benzyloxycarbonyl-phenylalanine-arginine 4-methylcoumarin-7-ylamide => 7-Amino-4-methylcoumarin + Benzyloxycarbonyl-Phe-Arg; tissue liver; rate law Michaelis-Menten; pH 6, 24 °C; kcat 81.4 s^-1, Km(Benzyloxycarbonyl-phenylalanine-arginine 4-methylcoumarin-7-ylamide) 0.00028 M, kcat/Km(Benzyloxycarbonyl-phenylalanine-arginine 4-methylcoumarin-7-ylamide) 2.979e+05 M^-1 s^-1, concentration(Benzyloxycarbonyl-phenylalanine-arginine 4-methylcoumarin-7-ylamide) 1.2e-05 to 0.0001 M
  - Benzyloxycarbonyl-phenylalanine-arginine 4-methylcoumarin-7-ylamide + H2O => Benzyloxycarbonyl-Phe-Arg + 7-Amino-4-methylcoumarin; tissue liver; kcat 77.1 ± 9.49 s^-1, Km(Benzyloxycarbonyl-Phe-Arg-7-Amino-4-methylcoumarin) 0.00023 ± 3e-05 M, concentration(Benzyloxycarbonyl-Phe-Arg-7-Amino-4-methylcoumarin) 1.2e-05 to 0.0001 M, kcat/Km(Benzyloxycarbonyl-Phe-Arg-7-Amino-4-methylcoumarin) 3.35e+05 ± 4930 M^-1 s^-1
  - Benzyloxycarbonyl-phenylalanine-arginine 4-methylcoumarin-7-ylamide + H2O => Benzyloxycarbonyl-Phe-Arg + 7-Amino-4-methylcoumarin; tissue liver; concentration(Benzyloxycarbonyl-Phe-Arg-7-Amino-4-methylcoumarin) 1.2e-05 to 0.0001 M, Km(Benzyloxycarbonyl-Phe-Arg-7-Amino-4-methylcoumarin) 0.000132 M, kcat 80.8 s^-1
  - Benzyloxycarbonyl-phenylalanine-arginine 4-methylcoumarin-7-ylamide + H2O => Benzyloxycarbonyl-Phe-Arg + 7-Amino-4-methylcoumarin; tissue liver; concentration(Benzyloxycarbonyl-Phe-Arg-7-Amino-4-methylcoumarin) 1.2e-05 to 0.0001 M, kcat 24.2 ± 1.57 s^-1, Km(Benzyloxycarbonyl-Phe-Arg-7-Amino-4-methylcoumarin) 6.7e-05 ± 7e-06 M
  - Benzyloxycarbonyl-phenylalanine-arginine 4-methylcoumarin-7-ylamide + H2O => 7-Amino-4-methylcoumarin + Benzyloxycarbonyl-Phe-Arg; tissue liver; rate law Michaelis-Menten; recombinant; pH 6, 24 °C; kcat/Km(Benzyloxycarbonyl-phenylalanine-arginine 4-methylcoumarin-7-ylamide) 7020 ± 190 M^-1 s^-1, Km(Benzyloxycarbonyl-phenylalanine-arginine 4-methylcoumarin-7-ylamide) 0.00115 ± 0.00012 M, kcat 8.22 ± 0.49 s^-1
  - Benzyloxycarbonyl-phenylalanine-arginine 4-methylcoumarin-7-ylamide + H2O => Benzyloxycarbonyl-Phe-Arg + 7-Amino-4-methylcoumarin; tissue liver; rate law Michaelis-Menten; recombinant; pH 6, 24 °C; kcat/Km(Benzyloxycarbonyl-phenylalanine-arginine 4-methylcoumarin-7-ylamide) 1.11e+04 ± 740 M^-1 s^-1, kcat 9.96 ± 43 s^-1, Km(Benzyloxycarbonyl-phenylalanine-arginine 4-methylcoumarin-7-ylamide) 0.00087 ± 7e-05 M
Schistosoma mansoni: cathepsin B (EC 3.4.22.1), P25792. Source: Cathepsin B of Schistosoma mansoni. Purification and activation of the recombinant proenzyme secreted by Saccharomyces cerevisiae (PMID 8576174).
  - H2O + Benzyloxycarbonyl-phenylalanine-arginine 4-methylcoumarin-7-ylamide => Benzyloxycarbonyl-Phe-Arg + 7-Amino-4-methylcoumarin; tissue gut; rate law Michaelis-Menten; recombinant; pH 5.9, 25 °C; Km(Benzyloxycarbonyl-phenylalanine-arginine 4-methylcoumarin-7-ylamide) 0.00026 ± 1.8e-05 M, concentration(unknown compound) 1.3e-09 M, kcat 11.3 ± 0.6 s^-1, kcat/Km(Benzyloxycarbonyl-phenylalanine-arginine 4-methylcoumarin-7-ylamide) 4.34e+04 M^-1 s^-1, concentration(Benzyloxycarbonyl-phenylalanine-arginine 4-methylcoumarin-7-ylamide) 1e-05 to 0.0004 M
Trypanosoma cruzi: cruzipain (EC 3.4.22.51).
  - Benzyloxycarbonyl-phenylalanine-arginine 4-methylcoumarin-7-ylamide + H2O => Benzyloxycarbonyl-Phe-Arg + 7-Amino-4-methylcoumarin; recombinant; pH 5.5, 25 °C; kcat 4.49 ± 0.13 s^-1, Km(Benzyloxycarbonyl-phenylalanine-arginine 4-methylcoumarin-7-ylamide) 9.6e-07 ± 4.9e-08 M, kcat/Km(Benzyloxycarbonyl-phenylalanine-arginine 4-methylcoumarin-7-ylamide) 4.662e+06 ± 1.12e+05 M^-1 s^-1
Trypanosoma cruzi: cruzipain (EC 3.4.22.51), P25779. Source: Inactivation of parasite cysteine proteinases by the NO-donor 4-(phenylsulfonyl)-3-((2-(dimethylamino)ethyl)thio)-furoxan oxalate (PMID 15588704).
  - H2O + Benzyloxycarbonyl-phenylalanine-arginine 4-methylcoumarin-7-ylamide => 7-Amino-4-methylcoumarin + Benzyloxycarbonyl-Phe-Arg; tissue epimastigote; inhibited by 4-(Phenylsulfonyl)-3-((2-(dimethylamino)ethyl)thio)-furoxan oxalate
Trypanosoma cruzi: cruzipain (EC 3.4.22.51), P25779. Source: Production of crystallizable cruzain, the major cysteine protease from Trypanosoma cruzi (PMID 8454586).
  - Benzyloxycarbonyl-phenylalanine-arginine 4-methylcoumarin-7-ylamide + H2O => Benzyloxycarbonyl-Phe-Arg + 7-Amino-4-methylcoumarin; recombinant; kcat 4.492 s^-1, kcat/Km(Benzyloxycarbonyl-phenylalanine-arginine 4-methylcoumarin-7-ylamide) 4.662e+06 M^-1 s^-1, Km(Benzyloxycarbonyl-phenylalanine-arginine 4-methylcoumarin-7-ylamide) 9.6e-07 M
  - Benzyloxycarbonyl-phenylalanine-arginine 4-methylcoumarin-7-ylamide + H2O => Benzyloxycarbonyl-Phe-Arg + 7-Amino-4-methylcoumarin; recombinant; kcat/Km(Benzyloxycarbonyl-phenylalanine-arginine 4-methylcoumarin-7-ylamide) 2.722e+06 M^-1 s^-1, Km(Benzyloxycarbonyl-phenylalanine-arginine 4-methylcoumarin-7-ylamide) 8e-07 M, kcat 2.162 s^-1